Pathway: fatty acid biosynthesis
Organism: Actinobacillus succinogenes (strain ATCC 55618 / DSM 22257 / CCUG 43843 / 130Z)

Class: Lipid metabolism

Member: Acyl carrier protein, gene acpP (Asuc_2000), UniProt A6VQU9
  Location: Cytoplasm
  Function: Carrier of the growing fatty acid chain in fatty acid biosynthesis.
  Evidence for the pathway: by sequence model
Member: 3-hydroxydecanoyl-[acyl-carrier-protein] dehydratase, gene fabA (Asuc_1443), UniProt A6VPA5, EC 4.2.1.59, 5.3.3.14
  a (3R)-hydroxyacyl-[ACP] = a (2E)-enoyl-[ACP] + H2O [RHEA:13097]
  (3R)-hydroxydecanoyl-[ACP] = (2E)-decenoyl-[ACP] + H2O [RHEA:41860]
  (2E)-decenoyl-[ACP] = (3Z)-decenoyl-[ACP] [RHEA:23568]
  Location: Cytoplasm
  Evidence for the pathway: by sequence model
Member: Beta-ketoacyl-[acyl-carrier-protein] synthase III, gene fabH (Asuc_2003), UniProt A6VQV2, EC 2.3.1.180
  malonyl-[ACP] + acetyl-CoA + H(+) = 3-oxobutanoyl-[ACP] + CO2 + CoA [RHEA:12080]
  Location: Cytoplasm
  Function: Catalyzes the condensation reaction of fatty acid synthesis by the addition to an acyl acceptor of two carbons from malonyl-ACP. Catalyzes the first condensation reaction which initiates fatty acid synthesis and may therefore play a role in governing the total rate of fatty acid production. Possesses both acetoacetyl-ACP synthase and acetyl transacylase activities. Its substrate specificity determines the biosynthesis of branched-chain and/or straight-chain of fatty acids.
  Evidence for the pathway: by sequence model
